CKMT1B (creatine kinase, mitochondrial 1B)
Signalling relations curated in SPIKE. Organism: Homo sapiens.

- Interacts with: IKBKE (Y2H) [PMID 17145710, 17353931]; EIF6 (Y2H) [PMID 17145710, 17353931]; EIF1B (Y2H) [PMID 17145710]; HLA-B (Y2H) [PMID 17145710, 17353931]; VDAC1 (IP) [PMID 16189514]; YWHAZ [PMID 15161933]